EC 1.1.1.25: shikimate dehydrogenase (NADP+) (BRENDA) (part 3 of 6)
Reaction: shikimate + NADP+ = 3-dehydroshikimate + NADPH + H+

Lee, H.H. Overexpression, crystallization, and preliminary X-ray crystallographic analysis of shikimate dehydrogenase from Thermotoga maritima (2011), Acta Crystallogr. Sect. F, 67, 824-826.
Organisms: Thermotoga maritima, Thermotoga maritima ATCC 43589
Protein: aroE (Q9WYI1) [Thermotoga maritima, Thermotoga maritima ATCC 43589]
Subunits: monomer (1 * 28889, calculated) [Thermotoga maritima]
Molecular weight: 28889 Da (1 * 28889, calculated) [Thermotoga maritima]; 30000 Da (dynamic light-scattering) [Thermotoga maritima]
Crystal structure: to 1.45 A resolution. Space group P212121 [Thermotoga maritima]
Cloning: expression in Escherichia coli [Thermotoga maritima]
Names used: tm0346 [Thermotoga maritima]

Kubota, T.; Tanaka, Y.; Hiraga, K.; Inui, M.; Yukawa, H. Characterization of shikimate dehydrogenase homologues of Corynebacterium glutamicum (2013), Appl. Microbiol. Biotechnol., 97, 8139-8149.
Organisms: Corynebacterium glutamicum, Corynebacterium glutamicum JCM 18229
Protein: aroE (A4QB65), A4QEK4 (A4QEK4: putative) [Corynebacterium glutamicum, Corynebacterium glutamicum JCM 18229]
Substrates and products: 3-dehydroquinate + NADH + H+ <=> quinate + NAD+ [Corynebacterium glutamicum, Corynebacterium glutamicum JCM 18229]; 3-dehydroquinate + NADPH + H+ <=> quinate + NADP+ [Corynebacterium glutamicum, Corynebacterium glutamicum JCM 18229]; 3-dehydroshikimate + NADH + H+ <=> shikimate + NAD+ (less than 1% of the rate with 3-dehydroquinate) [Corynebacterium glutamicum, Corynebacterium glutamicum JCM 18229]; 3-dehydroshikimate + NADPH + H+ <=> shikimate + NADP+ [Corynebacterium glutamicum, Corynebacterium glutamicum JCM 18229]; quinate + NAD+ <=> 3-dehydroquinate + NADH + H+ [Corynebacterium glutamicum, Corynebacterium glutamicum JCM 18229]; shikimate + NADP+ <=> 3-dehydroshikimate + NADPH + H+ [Corynebacterium glutamicum, Corynebacterium glutamicum JCM 18229]
Cofactors: NADH shows about 2% of the activity with NADPH [Corynebacterium glutamicum]; NADPH shows about 2.5% of the activity with NADPH [Corynebacterium glutamicum]; NAD+ [Corynebacterium glutamicum]; NADH [Corynebacterium glutamicum]; NADP+ [Corynebacterium glutamicum]; NADPH [Corynebacterium glutamicum]
Inhibitors (-): not inhibitory: quinate; not inhibitory: quinate [Corynebacterium glutamicum]; shikimate (shikimate synthesis decreases with increasing shikimate concentration. The relative activity halves at about 1.4 mM shikimate; shikimate synthesis decreases with increasing shikimate concentration. The relative activity halves at about 1.4 mM shikimate) [Corynebacterium glutamicum]
KM: 0.00036 mM for 3-dehydroquinate (pH 7.0, 30°C) [Corynebacterium glutamicum]; 0.14 mM for shikimate (pH 9.0, 30°C) [Corynebacterium glutamicum]; 0.187 mM for shikimate (pH 7.0, 30°C) [Corynebacterium glutamicum]; 0.2 mM for 3-dehydroshikimate (pH 7.0, 30°C) [Corynebacterium glutamicum]; 0.272 mM for 3-dehydroshikimate (pH 9.0, 30°C) [Corynebacterium glutamicum]; 0.42 mM for 3-dehydroquinate (pH 7.0, 30°C) [Corynebacterium glutamicum]
kcat: 0.36 s-1 for 3-dehydroquinate (pH 7.0, 30°C) [Corynebacterium glutamicum]; 31 s-1 for shikimate (pH 7.0, 30°C) [Corynebacterium glutamicum]; 114 s-1 for 3-dehydroquinate (pH 7.0, 30°C) [Corynebacterium glutamicum]; 118 s-1 for 3-dehydroshikimate (pH 9.0, 30°C) [Corynebacterium glutamicum]; 234 s-1 for shikimate (pH 9.0, 30°C) [Corynebacterium glutamicum]; 329 s-1 for 3-dehydroshikimate (pH 7.0, 30°C) [Corynebacterium glutamicum]
kcat/KM: 0.143 mM-1 s-1 for 3-dehydroquinate (pH 7.0, 30°C) [Corynebacterium glutamicum]; 168 mM-1 s-1 for shikimate (pH 7.0, 30°C) [Corynebacterium glutamicum]; 272 mM-1 s-1 for 3-dehydroquinate (pH 7.0, 30°C) [Corynebacterium glutamicum]; 435 mM-1 s-1 for 3-dehydroshikimate (pH 9.0, 30°C) [Corynebacterium glutamicum]; 1650 mM-1 s-1 for 3-dehydroshikimate (pH 7.0, 30°C) [Corynebacterium glutamicum]; 1670 mM-1 s-1 for shikimate (pH 9.0, 30°C) [Corynebacterium glutamicum]
Function: physiological function (a strain deficient in isoform qsuD does not grow on either shikimate or quinate as sole carbon sources but grows largely unhindered on glucose) [Corynebacterium glutamicum]
Expression: up-regulated (isoform qsuD mRNA expression in shikimate-grown cells is upregulated relative to that in the glucose-grown cells) [Corynebacterium glutamicum]
Subunits: x * 30000, SDS-PAGE [Corynebacterium glutamicum]
Molecular weight: 30000 Da (x * 30000, SDS-PAGE) [Corynebacterium glutamicum]
pH optimum: 6 (reduction of 3-dehydroquinate) [Corynebacterium glutamicum]; 7 (reduction of 3-dehydroshikimate) [Corynebacterium glutamicum]; 8.5 (oxidation of quinate) [Corynebacterium glutamicum]; 9 (oxidation of shikimate) [Corynebacterium glutamicum]
Cloning: expression in Escherichia coli [Corynebacterium glutamicum]
Names used: AroE [Corynebacterium glutamicum]; cgR_0495 [Corynebacterium glutamicum]; cgR_1677 [Corynebacterium glutamicum]; qsuD [Corynebacterium glutamicum]

Lee, H.H. High-resolution structure of shikimate dehydrogenase from Thermotoga maritima reveals a tightly closed conformation (2012), Mol. Cells, 33, 229-233.
Organisms: Thermotoga maritima, Thermotoga maritima ATCC 43589
Protein: aroE (Q9WYI1) [Thermotoga maritima, Thermotoga maritima ATCC 43589]
Crystal structure: determination of the crystal structure at 1.45 A by molecular replacement. The protein shows a monomeric architecture. The overall structure comprises the N-terminal alpha/beta sandwich domain for substrate binding and the C-terminal domain for NADP binding.the enzyme is in a tightly closed conf ormation, which should be open for catalysis. Four ammonium sulfate ions were identified in the structure. They are located in the active site and appear to mimic the role of the substrate in terms of the enzyme activity and stability [Thermotoga maritima]

Peek, J.; Christendat, D. The shikimate dehydrogenase family: functional diversity within a conserved structural and mechanistic framework (2015), Arch. Biochem. Biophys., 566, 85-99.
Organisms: Aquifex aeolicus, Arabidopsis thaliana, Archaeoglobus fulgidus, Archaeoglobus fulgidus ATCC 49558, Aspergillus nidulans, Aspergillus nidulans FGSC A4, Corynebacterium glutamicum, Escherichia coli, Helicobacter pylori, Mycobacterium tuberculosis, Populus trichocarpa, Staphylococcus aureus, Pseudomonas putida, Pseudomonas putida KT 2240, Staphylococcus epidermidis, Staphylococcus epidermidis ATCC 35984, Toxoplasma gondii
Protein: aroE (O67049) [Aquifex aeolicus]; EMB3004 (Q9SQT8) [Arabidopsis thaliana]; aroE (O27957) [Archaeoglobus fulgidus, Archaeoglobus fulgidus ATCC 49558]; aromA (P07547) (shikimate dehydrogenase as part of the pentafunctional AROM polypeptide) [Aspergillus nidulans, Aspergillus nidulans FGSC A4]; aroE (A4QB65) [Corynebacterium glutamicum]; aroE (Q88IJ7) [Pseudomonas putida, Pseudomonas putida KT 2240]; aroE (Q5HNV1) [Staphylococcus epidermidis, Staphylococcus epidermidis ATCC 35984]; Q6W3D0 (shikimate dehydrogenase as part of the pentafunctional AROM polypeptide) [Toxoplasma gondii]
Natural substrates and products: 3-dehydroshikimate + NADPH <=> shikimate + NADP+ [Populus trichocarpa, Arabidopsis thaliana]; shikimate + NADP+ <=> 3-dehydroshikimate + NADPH + H+ [Staphylococcus aureus, Escherichia coli, Mycobacterium tuberculosis, Helicobacter pylori, Aquifex aeolicus, Pseudomonas putida, Aspergillus nidulans, Archaeoglobus fulgidus, Corynebacterium glutamicum, Staphylococcus epidermidis, Toxoplasma gondii, Archaeoglobus fulgidus ATCC 49558, Aspergillus nidulans FGSC A4, Staphylococcus epidermidis ATCC 35984, Pseudomonas putida KT 2240]
Substrates and products: no activity with quinate [Helicobacter pylori, Pseudomonas putida, Archaeoglobus fulgidus, Staphylococcus epidermidis, Archaeoglobus fulgidus ATCC 49558, Staphylococcus epidermidis ATCC 35984, Pseudomonas putida KT 2240]; The bifunctional enzyme also catalyzes dehydration of 3-dehydroquinate to 3-dehydroshikimate [Populus trichocarpa, Arabidopsis thaliana]; the SDH domain from the Toxoplasma gondii is part of the AROM complex. No activity with quinate [Toxoplasma gondii]
Cofactors: cofactor binding might trigger domain movement [Staphylococcus epidermidis]; NADP+ (dependent on) [Staphylococcus aureus, Escherichia coli, Mycobacterium tuberculosis, Helicobacter pylori, Aquifex aeolicus, Pseudomonas putida, Aspergillus nidulans, Archaeoglobus fulgidus, Corynebacterium glutamicum, Staphylococcus epidermidis, Toxoplasma gondii]; NADPH (dependent on) [Staphylococcus aureus, Escherichia coli, Mycobacterium tuberculosis, Helicobacter pylori, Aquifex aeolicus, Pseudomonas putida, Aspergillus nidulans, Archaeoglobus fulgidus, Corynebacterium glutamicum, Staphylococcus epidermidis, Toxoplasma gondii]
Inhibitors (-): curcumin (a noncompetitive inhibitor) [Helicobacter pylori]; inhibitor screening [Helicobacter pylori]
KM: 0.0091 mM for NADP+ (pH 8.8, 25°C, with shikimate) [Toxoplasma gondii]; 0.0135 mM for NADP+ (with shikimate, pH 7.0, 25°C) [Aspergillus nidulans]; 0.022 mM for NADP+ (pH 7.0, 25°C, with shikimate) [Mycobacterium tuberculosis]; 0.03 mM for shikimate (pH 9.0, 25°C, with NADP+) [Mycobacterium tuberculosis]; 0.031 mM for NADPH (pH 7.0, 25°C, with 3-dehydroshikimate) [Mycobacterium tuberculosis]; 0.031 mM for 3-dehydroshikimate (pH 7.0, 25°C, with NADPH) [Mycobacterium tuberculosis]; 0.0375 mM for shikimate (pH not specified in the publication, 25°C, with NADP+) [Staphylococcus aureus]; 0.0424 mM for NADP+ (with shikimate, pH 9.0, 25°C) [Aquifex aeolicus]; 0.0425 mM for shikimate (with NADP+, pH 9.0, 25°C) [Aquifex aeolicus]; 0.0426 mM for NADP+ (pH not specified in the publication, 25°C, with shikimate) [Staphylococcus aureus]; 0.0502 mM for shikimate (pH 7.0, 25°C, with NADP+) [Mycobacterium tuberculosis]; 0.0527 mM for shikimate (pH 8.8, 25°C, with NADP+) [Toxoplasma gondii]; 0.055 mM for NADP+ (pH 8.8, 25°C, with shikimate) [Pseudomonas putida]; 0.056 mM for NADP+ (with shikimate, pH 9.0, 20°C) [Escherichia coli]; 0.063 mM for NADP+ (pH 9.0, 25°C, with shikimate) [Mycobacterium tuberculosis]; 0.065 mM for shikimate (with NADP+, pH 9.0, 20°C) [Escherichia coli]; 0.073 mM for shikimate (pH 7.0, 25°C, with NADP+) [Staphylococcus epidermidis]; 0.1 mM for NADP+ (pH 7.0, 25°C, with shikimate) [Staphylococcus epidermidis]; 0.131 mM for NADP+ (pH 8.8, 22°C, with shikimate) [Arabidopsis thaliana]; 0.14 mM for shikimate (with NADP+, pH 9.0, 30°C) [Corynebacterium glutamicum]; 0.148 mM for shikimate (with NADP+, pH 8.0, 25°C) [Helicobacter pylori]; 0.17 mM for shikimate (with NADP+, pH 7.3, 87°C) [Archaeoglobus fulgidus]; 0.178 mM for shikimate (pH 8.8, 25°C, with NADP+) [Pseudomonas putida]; 0.182 mM for NADP+ (with shikimate, pH 8.0, 25°C) [Helicobacter pylori]; 0.19 mM for NADP+ (with shikimate, pH 7.3, 87°C) [Archaeoglobus fulgidus]; 0.223 mM for shikimate (pH 8.5, 22°C, with NADP+, isozyme Poptr1) [Populus trichocarpa]; 0.272 mM for 3-dehydroshikimate (with NADPH, pH 8.6, 30°C) [Corynebacterium glutamicum]; 0.311 mM for shikimate (with NADP+, pH 7.0, 25°C) [Aspergillus nidulans]; 0.346 mM for shikimate (pH 8.5, 22°C, with NADP+, isozyme Poptr5) [Populus trichocarpa]; 0.685 mM for shikimate (pH 8.8, 22°C, with NADP+) [Arabidopsis thaliana]
kcat: 1.5 s-1 for shikimate (with NADP+, pH 7.0, 25°C) [Aspergillus nidulans]; 2.77 s-1 for NADP+ (pH 8.8, 25°C, with shikimate) [Toxoplasma gondii]; 2.78 s-1 for shikimate (pH 8.8, 25°C, with NADP+) [Toxoplasma gondii]; 5.9 s-1 for NADP+ (pH 7.0, 25°C, with shikimate) [Mycobacterium tuberculosis]; 7.1 s-1 for NADP+ (with shikimate, pH 8.0, 25°C) [Helicobacter pylori]; 7.7 s-1 for shikimate (with NADP+, pH 8.0, 25°C) [Helicobacter pylori]; 8.2 s-1 for shikimate (pH 7.0, 25°C, with NADP+) [Mycobacterium tuberculosis]; 22.8 s-1 for shikimate (pH 7.0, 25°C, with NADP+) [Staphylococcus epidermidis]; 22.8 s-1 for NADP+ (pH 7.0, 25°C, with shikimate) [Staphylococcus epidermidis]; 45 s-1 for NADPH (pH 7.0, 25°C, with 3-dehydroshikimate) [Mycobacterium tuberculosis]; 49 s-1 for 3-dehydroshikimate (pH 7.0, 25°C, with NADPH) [Mycobacterium tuberculosis]; 55.5 s-1 for shikimate (with NADP+, pH 9.0, 25°C) [Aquifex aeolicus]; 55.5 s-1 for NADP+ (with shikimate, pH 9.0, 25°C) [Aquifex aeolicus]; 118 s-1 for 3-dehydroshikimate (with NADPH, pH 8.6, 30°C) [Corynebacterium glutamicum]; 135.8 s-1 for shikimate (pH not specified in the publication, 25°C, with NADP+) [Staphylococcus aureus]; 146.2 s-1 for NADP+ (pH not specified in the publication, 25°C, with shikimate) [Staphylococcus aureus]; 234 s-1 for shikimate (with NADP+, pH 9.0, 30°C) [Corynebacterium glutamicum]; 237 s-1 for shikimate (with NADP+, pH 9.0, 20°C) [Escherichia coli]; 237 s-1 for NADP+ (with shikimate, pH 9.0, 20°C) [Escherichia coli]; 302 s-1 for NADP+ (pH 8.8, 25°C, with shikimate) [Pseudomonas putida]; 307 s-1 for shikimate (pH 8.8, 25°C, with NADP+) [Pseudomonas putida]; 390 s-1 for NADP+ (with shikimate, pH 7.3, 87°C) [Archaeoglobus fulgidus]; 399 s-1 for NADP+ (pH 8.8, 22°C, with shikimate) [Arabidopsis thaliana]; 399 s-1 for shikimate (pH 9.0, 25°C, with NADP+) [Mycobacterium tuberculosis]; 399 s-1 for NADP+ (pH 9.0, 25°C, with shikimate) [Mycobacterium tuberculosis]; 428 s-1 for shikimate (pH 8.8, 22°C, with NADP+) [Arabidopsis thaliana]
Specific activity: 732 µmol/min/mg (pH 7.3, 87°C) [Archaeoglobus fulgidus]
Function: evolution (SDH is the archetypal member of a large protein family, which contains at least four additional functional classes with diverse metabolic roles. The different members of the SDH family share a highly similar three-dimensional structure and utilize a conserved catalytic mechanism, but exhibit distinct substrate preferences) [Staphylococcus aureus, Escherichia coli, Mycobacterium tuberculosis, Helicobacter pylori, Aquifex aeolicus, Pseudomonas putida, Aspergillus nidulans, Archaeoglobus fulgidus, Corynebacterium glutamicum, Staphylococcus epidermidis, Toxoplasma gondii]; malfunction (a contact with the shikimate C1-carboxyl is formed by the phenol hydroxyl of a tyrosine. Substitution of this residue in Arabidopsis thaliana DHQ-SDH causes a substantial reduction in turnover rate) [Arabidopsis thaliana]; metabolism (in plants, 3-dehydroshikimate from the shikimate pathway is thought to be the immediate precursor of gallate, a component of hydrolysable tannins. Metabolic pathways involving SDH family proteins: (A) the shikimate pathway, (B) the quinate pathway, (C) the aminoshikimate pathway, overview) [Arabidopsis thaliana]; metabolism (in plants, 3-dehydroshikimate from the shikimate pathway is thought to be the immediate precursor of gallate, a component of hydrolysable tannins. Metabolic pathways involving SDH family proteins: (A) the shikimate pathway. (B) the quinate pathway. (C) the aminoshikimate pathway, overview) [Populus trichocarpa]; metabolism (the enzyme catalyze the fourth step of the shikimate pathway, a conserved biosynthetic route in plants, fungi, bacteria, and apicomplexan parasites) [Toxoplasma gondii]; metabolism (the enzyme catalyzes the fourth step of the shikimate pathway, a conserved biosynthetic route in plants, fungi, bacteria, and apicomplexan parasites) [Staphylococcus aureus, Escherichia coli, Mycobacterium tuberculosis, Helicobacter pylori, Aquifex aeolicus, Pseudomonas putida, Archaeoglobus fulgidus, Corynebacterium glutamicum, Staphylococcus epidermidis]; metabolism (the enzyme catalyzes the fourth step of the shikimate pathway, a conserved biosynthetic route in plants, fungi, bacteria, and apicomplexan parasites. SDH is part of the Arom complex, that catalyzes both the third and fourth reactions in the shikimate pathway. This large enzyme complex contains five functional domains that are equivalent to the monofunctional enzymes (in bacteria) catalyzing reactions two through six of the shikimate pathway) [Aspergillus nidulans]; in plants such as Arabidopsis thaliana and Populus trichocarpa, shikimate dehydrogenase SDH is fused to an anabolic (type I) dehydroquinate dehydratase (DHQ), forming a bifunctional protein known as the DHQ-SDH complex, cf. EC 4.2.1.10 and EC 1.1.1.25. The close proximity of domains in the DHQ-SDH complex may facilitate substrate channeling between enzyme active sites, minimizing the loss of shikimate pathway intermediates to competing processe. Crystallization of the Arabidopsis thaliana protein with shikimate bound in the SDH domain and tartrate (a component of the crystallization solution) in the DHQ domain reveals a V-shaped orientation of the domains. Addition of NADP+ to DHQSDH crystals already containing shikimate in the SDH domain results in the production of 3-dehydroshikimate by the SDH domain and the transfer of the compound to the DHQ active sites [Arabidopsis thaliana]; in plants such as Arabidopsis thaliana and Populus trichocarpa, shikimate dehydrogenase SDH is fused to an anabolic (type I) dehydroquinate dehydratase (DHQ), forming a bifunctional protein known as the DHQSDH complex, cf. EC 4.2.1.10 and EC 1.1.1.25. The close proximity of domains in the DHQSDH complex may facilitate substrate channeling between enzyme active sites, minimizing the loss of shikimate pathway intermediates to competing processes [Populus trichocarpa]; physiological function (shikimate dehydrogenase catalyzes the NADPH-dependent reduction of 3-deydroshikimate to shikimate, an essential reaction in the biosynthesis of the aromatic amino acids and a large number of other secondary metabolites in plants and microbes) [Staphylococcus aureus, Escherichia coli, Mycobacterium tuberculosis, Helicobacter pylori, Pseudomonas putida, Aspergillus nidulans, Archaeoglobus fulgidus, Corynebacterium glutamicum, Staphylococcus epidermidis, Toxoplasma gondii]
Function: physiological function (shikimate dehydrogenase catalyzes the NADPH-dependent reduction of 3-deydroshikimate to shikimate, an essential reaction in the biosynthesis of the aromatic amino acids and a large number of other secondary metabolites in plants and microbes, the enzyme reaction represents the fourth step of the shikimate pathway) [Aquifex aeolicus]
Variants: the shikimate C1-carboxyl is formed by the phenol hydroxyl of a tyrosine. Substitution of this residue in Staphyococcus epidermidis SDH causes a substantial reduction in turnover rate [Staphylococcus epidermidis]; Q237A (site-directed mutagenesis) [Helicobacter pylori]; Q237K (site-directed mutagenesis) [Helicobacter pylori]; Q237N (site-directed mutagenesis) [Helicobacter pylori]; Y210A (site-directed mutagenesis) [Helicobacter pylori]; Y210S (site-directed mutagenesis) [Helicobacter pylori]
Subunits: dimer [Mycobacterium tuberculosis, Corynebacterium glutamicum]; monomer [Escherichia coli, Staphylococcus epidermidis]; monomer (in solution) [Arabidopsis thaliana]; SDH enzymes exist in opened and closed conformational states. In the ternary structure of Aquifex aeolicus SDH (PDB ID 2HK9), three loops in the shikimate binding domain are shifted about 5 A toward the NADP++ binding site compared to their position in an unliganded structure of the same enzyme (PDB ID 2HK8). The closed form of the structure thus brings the bound shikimate and NADP+ molecules into close proximity, facilitating a hydride transfer between the shikimate C5-hydroxyl and C4 of the NADP+ nicotinamide ring [Aquifex aeolicus]; the SDH domain is connected via its N-terminus to the DHQ module [Arabidopsis thaliana]
pH optimum: 7 (assay at) [Aspergillus nidulans]; 7-9 (assay at) [Mycobacterium tuberculosis]; 7.3 (assay at) [Archaeoglobus fulgidus]; 8 (assay at) [Staphylococcus epidermidis]; 8.5 (assay at) [Populus trichocarpa]; 8.8 (assay at) [Pseudomonas putida, Toxoplasma gondii]; 8.8 (shikimate oxidation assay at) [Arabidopsis thaliana]; 9 (assay at) [Escherichia coli, Aquifex aeolicus, Corynebacterium glutamicum]
pH range: 7-9 (at pH 7.0, the forward reaction catalyzed by Corynebacterium glutamicum SDH proceeds at a rate about 10fold faster than the reverse reaction) [Corynebacterium glutamicum]
Temperature optimum: 20 °C (assay at) [Escherichia coli]; 22 °C (assay at room temperature) [Populus trichocarpa]; 22 °C (shikimate oxidation assay at room temperature) [Arabidopsis thaliana]; 25 °C (assay at) [Staphylococcus aureus, Mycobacterium tuberculosis, Aquifex aeolicus, Pseudomonas putida, Aspergillus nidulans, Staphylococcus epidermidis, Toxoplasma gondii]; 30 °C (assay at) [Corynebacterium glutamicum]; 87 °C (assay at) [Archaeoglobus fulgidus]
Crystal structure: crystal structure analysis, PDB IDs 2GPT, 2O7Q, and 2O7S, for the binary and ternary complexes of enzyme and substrates [Arabidopsis thaliana]; crystal structure determination of apoenzyme, PDB ID 3DON, and shikimate-bound binary enzyme complex, PDB ID 3DOO [Staphylococcus epidermidis]; crystal structure determination of the apoenzyme, PDB ID 4OMU [Pseudomonas putida]; determination of diverse crystal structures with apoenzyme, or enzyme in binary or ternary complexes [Helicobacter pylori]
Cloning: gene aroE, recombinant expression [Corynebacterium glutamicum]
Application: drug development (the essential enzyme is a potential target for antimicrobials) [Escherichia coli]; drug development (the essential enzyme is a potential target for herbicides and antimicrobials) [Staphylococcus aureus, Mycobacterium tuberculosis, Helicobacter pylori, Aquifex aeolicus, Pseudomonas putida, Aspergillus nidulans, Archaeoglobus fulgidus, Corynebacterium glutamicum, Staphylococcus epidermidis, Toxoplasma gondii]
Names used: AroE [Aquifex aeolicus, Archaeoglobus fulgidus]; dehydroquinate dehydratase/shikimate dehydrogenase [Populus trichocarpa, Arabidopsis thaliana]; DQD/SDH [Populus trichocarpa, Arabidopsis thaliana]; SDH [Staphylococcus aureus, Escherichia coli, Mycobacterium tuberculosis, Helicobacter pylori, Aquifex aeolicus, Pseudomonas putida, Aspergillus nidulans, Archaeoglobus fulgidus, Corynebacterium glutamicum, Staphylococcus epidermidis, Toxoplasma gondii]; YdiB [Escherichia coli]

Prus-Glowacki, W.; Sukovata, L.; Lewandowska-Wosik, A.; Nowak-Bzowy, R. Shikimate dehydrogenase (E.C. 1.1.1.25 ShDH) alleles as potential markers for flowering phenology in Pinus sylvestris (2015), Dendrobiology, 73, 153-162.
Organisms: Pinus sylvestris
Protein: trees in Dabrowa Forest District, Pniewy Forest Division, regional directorate of state forests in Poznan, Poland
Source tissue: inflorescence; seed (determination of the variability in flowering phenology of Scots pine (Pinus sylvestris L.) clones in a seed orchard, genetic structure and genetic markers (13 isozyme loci and 5 chloroplast and 3 nuclear DNA microsatellite loci) among groups of clones that are differentisated by flowering phenology, overview. The frequency of allele 2 at the shikimate dehydrogenase A locus (ShDH A 2) differs significantly between the groups of early- and late-flowering trees and between the groups of intermediate- and late-flowering trees. In addition, a significant difference in the frequencies of the genotype ShDH A 11 is observed between the intermediate- and late-flowering groups, the ShDH A locus might be considered as isoenzymatic marker that differentiates these flowering groups of Scots pine clones)
Cloning: gene loci ShDH A and ShDH B, genetic variability, overview
Application: diagnostics (shikimate dehydrogenase alleles can act as potential markers for flowering phenology in Pinus sylvestris. The ShDH A locus might be considered as isoenzymatic marker that differentiates these flowering groups of Scots pine clones. At several isozyme and DNA loci, the presence of private alleles in each group of pines is observed, but these alleles cannot serve as markers of Scots pine flowering time because of their low frequencies)
Names used: ShDH

Guo, J.; Carrington, Y.; Alber, A.; Ehlting, J. Molecular characterization of quinate and shikimate metabolism in Populus trichocarpa (2014), J. Biol. Chem., 289, 23846-23858.
Organisms: Populus trichocarpa, Populus trichocarpa Nisqually-1
Protein: trees grown in a field at the University of Victoria, Victoria, British Columbia, Canada [Populus trichocarpa, Populus trichocarpa Nisqually-1]
Natural substrates and products: 3-dehydroquinate <=> 3-dehydroshikimate + H2O [Populus trichocarpa, Populus trichocarpa Nisqually-1]; 3-dehydroshikimate + NADPH <=> shikimate + NADP+ [Populus trichocarpa]; the bifunctional enzyme dehydroquinate dehydratase/shikimate dehydrogenase (DQD/SDH cf. EC 4.2.1.10 and EC 1.1.1.25) catalyzes the the conversion of 3-dehydroquinate to shikimate via 3-dehydroshikimate [Populus trichocarpa, Populus trichocarpa Nisqually-1]; the bifunctional enzyme dehydroquinate dehydratase/shikimate dehydrogenase (DQD3/SDH cf. EC 4.2.1.10 and EC 1.1.1.25) catalyzes the the conversion of 3-dehydroquinate to shikimate via 3-dehydroshikimate [Populus trichocarpa, Populus trichocarpa Nisqually-1]
Substrates and products: 3-dehydroquinate <=> 3-dehydroshikimate + H2O (DQD reaction) [Populus trichocarpa]; 3-dehydroshikimate + NADH <=> shikimate + NAD+ (SDH reaction, very low activity with NAD+) [Populus trichocarpa]; 3-dehydroshikimate + NADPH <=> shikimate + NADP+ (SDH reaction) [Populus trichocarpa]; The bifunctional enzyme also catalyzes dehydration of 3-dehydroquinate to 3-dehydroshikimate. Under saturating conditions, Poptr5 displays strong activity with shikimate but no detectable activity with quinate even at elevated enzyme concentrations. The isozyme shows no quinate hydrolyase activity [Populus trichocarpa, Populus trichocarpa Nisqually-1]; under saturating conditions, Poptr1 displays strong activity with shikimate but no detectable activity with quinate even at elevated enzyme concentrations. The isozyme shows no quinate hydrolyase activity [Populus trichocarpa, Populus trichocarpa Nisqually-1]; shikimate + NADP+ <=> 3-dehydroshikimate + NADPH (SDH reaction) [Populus trichocarpa]
Cofactors: for Poptr5, no activity with shikimate is detectable in the presence of NAD+ even with elevated enzyme concentrations [Populus trichocarpa]; the highest enzyme activity is observed with NADP+, and activity drops by 96% when replacing NADP+ with NAD+ for Poptr1 [Populus trichocarpa]; NAD+ (very low activity) [Populus trichocarpa]; NADH (very low activity) [Populus trichocarpa]; NADP+ [Populus trichocarpa]; NADPH [Populus trichocarpa]
KM: Michaelis-Menten kinetics [Populus trichocarpa]; 0.223 mM for shikimate (with NADP+, pH 8.5, 22°C, recombinant His-tagged Poptr1) [Populus trichocarpa]; 0.321 mM for shikimate (with NADP+, pH 8.5, 22°C, recombinant His-tagged Poptr1) [Populus trichocarpa]; 0.346 mM for shikimate (with NAD+, pH 8.5, 22°C, recombinant His-tagged Poptr1) [Populus trichocarpa]; 0.427 mM for shikimate (with NAD+, pH 8.5, 22°C, recombinant His-tagged Poptr1) [Populus trichocarpa]
Function: evolution (members of the same gene family encode enzymes with either shikimate or quinate dehydrogenase activity. The poplar genome encodes five DQD/SDH-like genes (Poptr1 to Poptr5), which have diverged into two distinct groups based on sequence analysis and protein structure prediction. In vitro biochemical assays prove that Poptr1 and -5 are true DQD/SDHs, whereas Poptr2 and -3 instead have QDH activity with only residual DQD/SDH activity, cf. EC 1.1.1.282) [Populus trichocarpa]; metabolism (the shikimate pathway leads to the biosynthesis of aromatic amino acids essential for protein biosynthesis and the production of a wide array of plant secondary metabolites. 3-Dehydroquinate is the substrate for shikimate biosynthesis through the sequential actions of dehydroquinate dehydratase (DQD) and shikimate dehydrogenase (SDH) contained in a single protein in plants. Reactions comprising the shikimate/quinate cycle, overview) [Populus trichocarpa]; three-dimensional protein structures homology modelling of the five putative poplar DQD/SDHs using Arabidopsis DQD/SDH enzyme structure, PDB ID c2o7qA, of the enzyme coupled with either 3-dehydroshikimate and tartrate or shikimate, as a template [Populus trichocarpa]; physiological function (the conversion of 3-dehydroquinate to shikimate via 3-dehydroshikimate is catalyzed by the bifunctional enzyme dehydroquinate dehydratase/shikimate dehydrogenase (DQD/SDH, EC 4.2.1.10 and E.C. 1.1.1.25). The DQD domain constitutes the N-terminal half of the protein and the SDH domain the C-terminal half. Poplar DQD/SDHs have distinct expression profiles suggesting separate roles in protein and lignin biosynthesis. Shikimate is essential for protein biosynthesis) [Populus trichocarpa]; physiological function (the conversion of 3-dehydroquinate to shikimate via 3-dehydroshikimate is catalyzed by the bifunctional enzyme dehydroquinate dehydratase/shikimate dehydrogenase (DQD/SDH, EC 4.2.1.10 and EC 1.1.1.25). The DQD domain constitutes the N-terminal half of the protein and the SDH domain the C-terminal half. Poplar DQD/SDHs have distinct expression profiles suggesting separate roles in protein and lignin biosynthesis. Shikimate is essential for protein biosynthesis) [Populus trichocarpa]
Localisation: chloroplast [Populus trichocarpa]
Source tissue: bark [Populus trichocarpa]; leaf [Populus trichocarpa]; poplar DQD/SDHs have distinct expression profiles, organ-specific expression of poplar DQD/SDHs, overview [Populus trichocarpa]; phloem [Populus trichocarpa]; xylem [Populus trichocarpa]
Subunits: the DQD domain constitutes the N-terminal half of the protein and the SDH domain the C-terminal half. Three-dimensional protein structures homology modelling of the five putative poplar DQD/SDHs using Arabidopsis DQD/SDH enzyme structure, PDB ID c2o7qA, of the enzyme coupled with either 3-dehydroshikimate and tartrate or shikimate, as a template [Populus trichocarpa]; three-dimensional protein structures homology modelling of the five putative poplar DQD/SDHs using Arabidopsis DQD/SDH enzyme structure, PDB ID c2o7qA, of the enzyme coupled with either 3-dehydroshikimate and tartrate or shikimate, as a template [Populus trichocarpa]
pH optimum: 8.5 (assay at) [Populus trichocarpa]
Temperature optimum: 22 °C (assay at room temperature) [Populus trichocarpa]
Cloning: recombinant His6-tagged DQD/SDH isozyme 1 overexpression in Escherichia coli strain M15 [Populus trichocarpa]; recombinant His6-tagged DQD/SDH isozyme 5 overexpression in Escherichia coli strain M15 [Populus trichocarpa]
Purification: recombinant His6-tagged DQD/SDH isozyme 5 from Escherichia coli strain M15 by nickel affinity chromatography [Populus trichocarpa]
Names used: dehydroquinate dehydratase/shikimate dehydrogenase [Populus trichocarpa]; DQD/SDH [Populus trichocarpa]; Poptr1 [Populus trichocarpa]; Poptr5 [Populus trichocarpa]

Peek, J.; Shi, T.; Christendat, D. Identification of novel polyphenolic inhibitors of shikimate dehydrogenase (AroE) (2014), J. Biomol. Screen., 19, 1090-1098.
Organisms: Arabidopsis thaliana, Pseudomonas putida, Pseudomonas putida KT 2240
Protein: EMB3004 (Q9SQT8) [Arabidopsis thaliana]; aroE (Q88RQ5) [Pseudomonas putida, Pseudomonas putida KT 2240]
Natural substrates and products: 3-dehydroshikimate + NADPH <=> shikimate + NADP+ [Arabidopsis thaliana]; shikimate + NADP+ <=> 3-dehydroshikimate + NADPH + H+ [Pseudomonas putida, Pseudomonas putida KT 2240]
Substrates and products: The bifunctional enzyme also catalyzes dehydration of 3-dehydroquinate to 3-dehydroshikimate [Arabidopsis thaliana]
Cofactors: NADP+ [Arabidopsis thaliana, Pseudomonas putida]; NADPH [Arabidopsis thaliana, Pseudomonas putida]
Inhibitors (-): 2,2-bisepigallocatechin gallate (about 50% inhibition at 0.0025 mM) [Pseudomonas putida]; aurintricarboxylic acid (lower inhibitry potency, about 25% inhibition at 0.0025 mM) [Pseudomonas putida]; baicalein (about 25% inhibition at 0.0025 mM) [Pseudomonas putida]; cardiolipin (lower inhibitry potency, about 25% inhibition at 0.0025 mM) [Pseudomonas putida]; dianthrol (about 50% inhibition at 0.0025 mM) [Pseudomonas putida]; diethylenetriamine pentaacetic acid (lower inhibitry potency, about 25% inhibition at 0.0025 mM) [Pseudomonas putida]; ebselen (lower inhibitry potency, about 25% inhibition at 0.0025 mM) [Pseudomonas putida]; ellagic acid (about 50% inhibition at 0.0025 mM) [Pseudomonas putida]; epicatechin gallate (inhibits the AroE domain of the bifunctional dehydroquinate dehydratase-shikimate dehydrogenase (DHQ-SDH) from Arabidopsis thaliana) [Arabidopsis thaliana]; epicatechin gallate (over 75% inhibition at 0.0025 mM) [Pseudomonas putida]; epigallocatechin gallate (inhibits the AroE domain of the bifunctional dehydroquinate dehydratase-shikimate dehydrogenase (DHQ-SDH) from Arabidopsis thaliana) [Arabidopsis thaliana]; epigallocatechin gallate (over 75% inhibition at 0.0025 mM) [Pseudomonas putida]; epigallocatechin-3,5-digallate (about 50% inhibition at 0.0025 mM) [Pseudomonas putida]; epitheaflavin monogallate (about 50% inhibition at 0.0025 mM) [Pseudomonas putida]; hydroquinone (lower inhibitry potency, about 25% inhibition at 0.0025 mM) [Pseudomonas putida]; merbromin (lower inhibitry potency, about 25% inhibition at 0.0025 mM) [Pseudomonas putida]; screening for polyphenolc enzyme inhibitors, overview [Arabidopsis thaliana]; screening for polyphenolc enzyme inhibitors, overview. No inhibition by gallic acid, epigallocatechin and epicatechin [Pseudomonas putida]; nordihydroguaiaretic acid (lower inhibitry potency, about 25% inhibition at 0.0025 mM) [Pseudomonas putida]; purpurogallin (about 50% inhibition at 0.0025 mM) [Pseudomonas putida]; pyridoxine (lower inhibitry potency, about 25% inhibition at 0.0025 mM) [Pseudomonas putida]; pyrogallin (about 50% inhibition at 0.0025 mM) [Pseudomonas putida]; quercetin (about 25% inhibition at 0.0025 mM) [Pseudomonas putida]; taxifolin (about 25% inhibition at 0.0025 mM) [Pseudomonas putida]; theaflavanin (about 25% inhibition at 0.0025 mM) [Pseudomonas putida]; theaflavin monogallate (about 50% inhibition at 0.0025 mM) [Pseudomonas putida]; theaflavin-3,3-digallate (about 25% inhibition at 0.0025 mM) [Pseudomonas putida]
IC50: 0.002 mM for epicatechin gallate (pH 8.8, 25°C, recombinant enzyme, AroE domain of the DQD-SDH enzyme) [Arabidopsis thaliana]; 0.0021 mM for epigallocatechin gallate (pH 8.8, 25°C, recombinant enzyme, AroE domain of the DQD-SDH enzyme) [Arabidopsis thaliana]; 0.003 mM for epigallocatechin gallate (pH 8.8, 25°C, recombinant enzyme) [Pseudomonas putida]; 0.0037 mM for epicatechin gallate (pH 8.8, 25°C, recombinant enzyme) [Pseudomonas putida]
pH optimum: 8.8 (assay at) [Arabidopsis thaliana, Pseudomonas putida]
Temperature optimum: 25 °C (assay at) [Arabidopsis thaliana, Pseudomonas putida]
Crystal structure: crystal structure analysis, PDB ID 2O7S [Arabidopsis thaliana]
Cloning: gene aroE, recombinant expression of His6-tagged enzyme in Escherichia coli strain BL21 CodonPlus [Arabidopsis thaliana, Pseudomonas putida]
Purification: recombinant His6-tagged enzyme from Escherichia coli strain BL21 CodonPlus by nickel affinity chromatography and dialysis [Arabidopsis thaliana, Pseudomonas putida]
Names used: AroE [Arabidopsis thaliana, Pseudomonas putida]; bifunctional dehydroquinate dehydratase-shikimate dehydrogenase [Arabidopsis thaliana]; DHQ-SDH [Arabidopsis thaliana]; SDH [Arabidopsis thaliana, Pseudomonas putida]